MNXR202993: reaction in the MetaNetX namespace

Reaction: D-glucuronate (MNXM1105765) + (4Z,15Z)-bilirubin IXalpha (MNXM1371811) + H(+) (MNXM1) = (4Z,15Z)-bilirubin IXalpha C8-beta-D-glucuronoside (MNXM1410625) + H2O (WATER)
Mass and charge balanced.
Compounds:
- D-glucuronate (MNXM1105765; chebi:58720), C6H9O7, charge -1, SMILES O=C([O-])[C@H]1OC(O)[C@H](O)[C@@H](O)[C@@H]1O
- (4Z,15Z)-bilirubin IXalpha (MNXM1371811; chebi:57977), C33H34N4O6, charge -2, SMILES C=CC1=C(C)/C(=C/C2=C(C)C(CCC(=O)[O-])=C(CC3=C(CCC(=O)[O-])C(C)=C(/C=C4\NC(=O)C(C)=C4C=C)N3)N2)NC1=O
- H(+) (MNXM1; mnx:PROTON), H, charge 1, SMILES [H+]
- (4Z,15Z)-bilirubin IXalpha C8-beta-D-glucuronoside (MNXM1410625; chebi:229704), C39H42N4O12, charge -2, SMILES C=CC1=C(C)/C(=C/C2=C(C)C(CCC(=O)[O-])=C(CC3=C(CCC(=O)O[C@@H]4O[C@H](C(=O)[O-])[C@@H](O)[C@H](O)[C@H]4O)C(C)=C(/C=C4\NC(=O)C(C)=C4C=C)N3)N2)NC1=O
- H2O (WATER; mnx:WATER), H2O, charge 0, SMILES [H]O[H]

The same reaction in each source database:
- Rhea 79247: (4Z,15Z)-bilirubin IXalpha C8-beta-D-glucuronoside + H2O = (4Z,15Z)-bilirubin IXalpha + D-glucuronate + H(+)
